Octopamine (cpd02599) in ModelSEED biochemistry

formula C8H12NO2, charge 1, mass 154.0; SMILES [NH3+]C[C@H](O)c1ccc(O)cc1; InChIKey QHGUCRYDKWKLMG-QMMMGPOBSA-O

Synonyms: (2R)-2-hydroxy-2-(4-hydroxyphenyl)ethan-1-aminium; (R)-octopamine; 1-(4-Hydroxyphenyl)-2-aminoethanol; 1-(4-hydroxyphenyl)-2-aminoethanol; 2-hydroxy-2-(4-hydroxyphenyl)ethan-1-aminium; 2-hydroxy-2-(4-hydroxyphenyl)ethanaminium; 4-(2-ammonio-1-hydroxyethyl)phenol; 4-(2-azaniumyl-1-hydroxyethyl)phenol

KEGG C04227; MetaCyc CPD-58; ChEBI 141486, 58025

Formed in:
- H+ [inside] + Octopamine [outside] <=> H+ [outside] + Octopamine [inside] (rxn12586)
- O2 + L-Ascorbate + H+ + Tyramine => H2O + Octopamine + L-dehydroascorbate (rxn54227)
Consumed in:
- Octopamine => NH3 + 4-Hydroxyphenylacetaldehyde (rxn02411, EC 4.2.1.87)
- Octopamine => H2O + H+ + 4-[(Z)-2-aminoethenyl]phenol (rxn40683)
- H2O + Octopamine => O2 + L-Ascorbate + H+ + Tyramine (rxn43003, EC 1.14.17.-)
- Acetyl-CoA + Octopamine <=> CoA + H+ + N-acetyloctopamine (rxn56030)
- S-Adenosyl-L-methionine + Octopamine <=> S-Adenosyl-homocysteine + H+ + (-)-Sympatol (rxn56939)